Adrenergic signaling at the crossroads of diabetes, obesity, and cancer
Integrating the metabolic and molecular circuits in diabetes, obesity and cancer: a comprehensive review. Shrikirti Anand, et al. Discov Oncol. 2024 Dec;15(NA). PMC11655924, F2

Adrenergic signaling at the crossroads of diabetes, obesity, and cancer. Inflammatory pathways in obesity activate the EPAC/RAP2A/PLC pathway to depress β3-adrenergic signaling leading to catecholamine resistance. Elevated levels of catecholamines trigger malignant features (Right panel). Overstimulation of β1-AR and β2-AR inhibits the insulin signaling pathway and leads to insulin resistance contributing to diabetic phenotype (Left panel)

Text mining of the figure suggests these Homo sapiens genes: ADRB3, TRIB1, GRK2, IRS1
